# Gpx5, glutathione peroxidase 5 (Mus musculus)

Lipid-related gene in the LIPID MAPS Proteome Database (LMP005479). Gene ID 14780. UniProt P21765.

Synonyms: AV379049; Arep
Alternate names: epididymal secretory glutathione peroxidase; EGLP; GPx-5; GSHPx-5; arMEP24; major androgen-regulated protein; lysosomal trafficking regulator, long splice form; epididymis-specific glutathione peroxidase-like protein
Map Location: 13 A2-A4 13 7.73 cM
EC Number: 1.11.1.9
Catalytic Activity: 2 glutathione + H(2)O(2) = glutathione disulfide + 2 H(2)O.
Function: Protects cells and enzymes from oxidative damage, by catalyzing the reduction of hydrogen peroxide, lipid peroxides and organic hydroperoxide, by glutathione. May constitute a glutathione peroxidase-like protective system against peroxide damage in sperm membrane lipids.
Similarity: Belongs to the glutathione peroxidase family. {ECO:0000305}.
Subcellular Location: Secreted.
Tissue Specificity: Epididymis.
KEGG pathways: Arachidonic acid metabolism; Glutathione metabolism; Thyroid hormone synthesis
GO function: glutathione peroxidase activity (IEA)
GO process: response to oxidative stress (IEA)
GO component: extracellular region (IEA)
Domains: Glutathione peroxidase; Glutathione peroxidase active site; Glutathione peroxidase conserved site; Thioredoxin-like fold